Curated chemical-gene interactions, Comparative Toxicogenomics Database
Organism: Rodentia

Effects on cell and tissue processes:
- the compound inhibits the reaction [Glutathione results in decreased membrane lipid catabolic process], in Liver, Microsomes (PMID 8484804)

Compound: Sulfobromophthalein (MeSH D013448)
